PLCH2, phospholipase C, eta 2 (Homo sapiens)
============================================

Lipid-related gene in the LIPID MAPS Proteome Database (LMP000078). Gene ID 9651. UniProt O75038.

Synonyms: PLC-eta2; PLCL4; PLCeta2
Alternate names: 1-phosphatidylinositol 4,5-bisphosphate phosphodiesterase eta-2; PLC-L4; RP3-395M20.1; phospholipase C-eta2; phospholipase C-eta-2; phospholipase C-like 4; phospholipase C-like protein 4; phosphoinositide phospholipase C-eta-2; phosphoinositide phospholipase C-like 4; 1-phosphatidylinositol-4,5-bisphosphate phosphodiesterase eta-2
Map Location: 1p36.32
EC Number: 3.1.4.11
Summary: PLCH2 is a member of the PLC-eta family of the phosphoinositide-specific phospholipase C (PLC) superfamily of enzymes that cleave PtdIns(4,5) P2 to generate second messengers inositol 1,4,5-trisphosphate and diacylglycerol (Zhou et al., 2005 [PubMed 16107206]).[supplied by OMIM, Jun 2009]
Catalytic Activity: 1-phosphatidyl-1D-myo-inositol 4,5- bisphosphate + H(2)O = 1D-myo-inositol 1,4,5-trisphosphate + diacylglycerol.
Cofactor: Name=Ca(2+); Xref=ChEBI
Function: The production of the second messenger molecules diacylglycerol (DAG) and inositol 1,4,5-trisphosphate (IP3) is mediated by activated phosphatidylinositol-specific phospholipase C enzymes. This phospholipase activity is very sensitive to calcium. May be important for formation and maintenance of the neuronal network in the postnatal brain (By similarity).
Similarity: Contains 1 C2 domain. {ECO
Similarity: Contains 1 PH domain. {ECO
Similarity: Contains 1 PI-PLC X-box domain. {ECO
Similarity: Contains 1 PI-PLC Y-box domain. {ECO
Similarity: Contains 2 EF-hand domains. {ECO
Subcellular Location: Cytoplasm. Cell membrane. Note=Localized predominantly at the plasma membrane.
Tissue Specificity: Expressed in retina and kidney.
Reactome pathways: Inositol phosphate metabolism; Metabolism; Synthesis of IP3 and IP4 in the cytosol
GO function: calcium ion binding (IEA); phosphatidylinositol phospholipase C activity (IEA); signal transducer activity (IEA)
GO process: inositol phosphate metabolic process (TAS); intracellular signal transduction (IEA); lipid catabolic process (IEA); phosphatidylinositol metabolic process (IEA); small molecule metabolic process (TAS)
GO component: cytoplasm (IEA); plasma membrane (TAS)
Domains: 1-phosphatidylinositol 4,5-bisphosphate phosphodiesterase eta-2; C2 domain; EF-Hand 1, calcium-binding site; EF-hand domain; EF-hand domain pair; PLC-like phosphodiesterase, TIM beta/alpha-barrel domain; Phosphoinositide phospholipase C family; Phospholipase C, phosphatidylinositol-specific , X domain; Phospholipase C, phosphatidylinositol-specific, Y domain; Phospholipase C, phosphoinositol-specific, EF-hand-like; Pleckstrin homology domain; Pleckstrin homology-like domain